The role of the IGF-1/phosphatidylinositol 3-kinase (PI3K)/Akt pathway and atrogin-1 and MuRF-1 in SI-induced atrophy and in the amelioration of atrophy by high-load isometric contractions
Gene expression during inactivity-induced muscle atrophy: effects of brief bouts of a forceful contraction countermeasure. Soo J. Kim, et al. J Appl Physiol (1985). 2008 Oct;105(4):1246-1254. PMC2576041, F9

Schematic representation of the role of the IGF-1/phosphatidylinositol 3-kinase (PI3K)/Akt pathway and atrogin-1 and MuRF-1 in SI-induced atrophy and in the amelioration of atrophy by high-load isometric contractions. SI was associated with a decreased level of total IRS-1, and increased phosphorylation (p) state for IRS-1 at Ser307, leading to a generalized resistance to IGF-I signals. SI had no effect on p level or p state of mTOR signaling (p70S6k and 4EBP). The p state of Akt, however, was decreased, which may be suggestive of inactivation of its signaling pathway. Akt inactivation leads to activation of Foxo action on gene transcription of catabolic markers, i.e., atrogin-1 and MuRF-1 (dashed line). SI was associated with increased mRNA levels of atrogin-1 and MuRF-1, possibly via activation of the Foxo system. Electromechanical stimulation (Stim action) appears to be effective in opposing all SI induced alterations. Boldface arrows, activation; boldface blunt bars, inhibition.

Possible Homo sapiens genes, matched automatically to the figure's text: IRS1, SI, MTOR
